MNXR190541: Acyl CoA dehydrogenase 2 methylbutnoyl CoA

Reaction: 2 (2E)-2-methylbut-2-enoyl-CoA (MNXM1364002) + 2 H2O (WATER) = 2 (2S)-2-methylbutanoyl-CoA (MNXM1364163) + O2 (MNXM735438)
Mass and charge balanced.
EC numbers: 1.3.99.2 (Transferred entry: 1.3.8.1)

The same reaction in each source database:
- BiGG ACOAD20 (Acyl CoA dehydrogenase 2 methylbutnoyl CoA): 2 H2O H2O + 2 Trans-2-Methylbut-2-enoyl-CoA = O2 O2 + 2 2-Methylbutanoyl-CoA
- ModelSEED rxn02268 ((S)-2-methylbutanoyl-CoA:oxygen 2,3-oxidoreductase; ACOAD20; acyl-CoA dehydrogenase (2-methylbutnoyl-CoA)): O2 + 2 2-Methylbutyryl-CoA = 2 H2O + 2 Tiglyl-CoA
- VMH ACOAD20: O2 + 2 2-methylbutanoyl-CoA(4-) => 2 Water + 2 2-methylcrotonoyl-CoA(4-)
